Organism: Shewanellaceae
Source: RegPrecise 3
Regulator type: RNA regulatory element
Genomes: Shewanella sp MR-4 (1 genes); Shewanella sp MR-7 (1 genes); Shewanella sp ANA-3 (1 genes); Shewanella oneidensis MR-1 (1 genes); Shewanella piezotolerans WP3 (1 genes); Shewanella denitrificans OS217 (1 genes); Shewanella frigidimarina NCIMB 400 (1 genes); Shewanella putrefaciens CN-32 (1 genes); Shewanella loihica PV-4 (1 genes); Shewanella baltica OS155 (1 genes); Shewanella amazonensis SB2B (1 genes); Shewanella sp W3-18-1 (1 genes); Shewanella woodyi ATCC 51908 (1 genes); Shewanella pealeana ATCC 700345 (1 genes); Shewanella sediminis HAW-EB3 (1 genes); Shewanella halifaxensis HAW-EB4 (1 genes)

Regulated gene orthologs, most conserved first:
- rpsO (SSU ribosomal protein S15p (S13e)): 16 of 16 genomes (Shewmr4_1029, Shewmr7_1094, Shewana3_1033, SO_1207, swp_1221, Sden_1010, Sfri_0993, Sputcn32_2831, Shew_2824, Sbal_3236, Sama_0964, Sputw3181_1073, Swoo_3558, Spea_3057, Ssed_3386, Shal_3144)

Regulog: S15 - Shewanellaceae
Biological process: Ribosome biogenesis
Regulator family: RF00114
